ACTRT1 (actin-related protein T1)
Signalling relations curated in SPIKE. Organism: Homo sapiens.

- Interacts with: ADRB1 [PMID 16316992]; DSCAML1 (Y2H) [PMID 12421765]; PLXNB3 (Y2H) [PMID 12421765]; POLR2A (IP) [PMID 17353931]